DUMP biosynthesis in Histophilus somni (strain 2336) (Haemophilus somnus)

Class: Pyrimidine metabolism

Sub-pathway: dUMP from dCTP (dUTP route)
Step 1 of 2: dCTP deaminase, gene dcd (HSM_0985), UniProt B0UT66, EC 3.5.4.13
  dCTP + H2O + H(+) = dUTP + NH4(+) [RHEA:22680]
  Function: Catalyzes the deamination of dCTP to dUTP.
  Evidence for the pathway: by sequence model
Step 2 of 2: Deoxyuridine 5'-triphosphate nucleotidohydrolase, gene dut (HSM_0007), UniProt B0UUW5, EC 3.6.1.23
  dUTP + H2O = dUMP + diphosphate + H(+) [RHEA:10248]
  Cofactors: Mg(2+)
  Function: This enzyme is involved in nucleotide metabolism: it produces dUMP, the immediate precursor of thymidine nucleotides and it decreases the intracellular concentration of dUTP so that uracil cannot be incorporated into DNA.
  Evidence for the pathway: by sequence model
